Receptor: MBP
Organism: Homo sapiens
Protein name: Myelin basic protein

Ligands in cell-cell communication lists:
ADRB2 (Beta-2 adrenergic receptor): listed by Cellinker (via LIANA)
CCR1 (C-C chemokine receptor type 1): listed by Cellinker (via LIANA)
PTAFR (Platelet-activating factor receptor): listed by Cellinker (via LIANA)